OR6Y1 (olfactory receptor, family 6, subfamily Y, member 1)
Signalling relations curated in SPIKE. Organism: Homo sapiens.

Member of: Olfactory receptors-F6 (family)